SynGO synapse annotation of Dab1
Organism: Mus musculus
Type: Gene Ontology causal activity model
Rationale: Figure 2: Dab1 synaptic localization was shown using immunofluorescence labeling with confocal imaging of Dab1, PSD-95 (DLG4) and synaptophysin (SYP). The imaging resolution is too low to narrow down localization to pre- and/or post-synapse.. Experimental description: Results, Figure 2 legend: "Synaptic localization of Dab1 in the adult forebrain. A, Western blot analysis of Dab1 in the homogenate (Hom) and crude SNS fractions of the WT and Dab1 KO cerebral cortex and hippocampus. The data (quantified from n = 4 WT mice)" antibody: anti-Dab1 B3 antibody at 1:1000 (provided by Dr. Brian Howell, SUNY Upstate Medical University)

Annotated activities:
1. activity of Dab1 [PMID 24068831]
   occurs in: synapse (part of glutamatergic synapse (part of hippocampal formation)) [PMID 24068831]

Gene products: Dab1